3-Dehydroecdysone (cpd01652) in ModelSEED biochemistry

formula C27H42O6, charge 0, mass 462.0; SMILES C[C@H]([C@H](O)CCC(C)(C)O)[C@H]1CC[C@@]2(O)C3=CC(=O)[C@@H]4CC(=O)[C@@H](O)C[C@]4(C)[C@H]3CC[C@]12C; InChIKey GDSSFVCRVUQMRG-OSCDMYCUSA-N

Synonyms: (22R)-2beta,14,22,25-tetrahydroxy-5beta-cholest-7-ene-3,6-dione; (2beta,5beta,22R)-2,14,22,25-tetrahydroxy-cholest-7-ene-3,6-dione 

KEGG C02513; MetaCyc CPD-331; ChEBI 17058

Formed in:
- O2 + Ecdysone => H2O2 + 3-Dehydroecdysone (rxn01707, EC 1.1.3.16)
- 3-Dehydro-2-deoxyecdysone => 3-Dehydroecdysone (rxn11525)
- O2 + 2 H+ + 3-Dehydro-2-deoxyecdysone + 2 Reduced-adrenal-ferredoxins <=> H2O + 3-Dehydroecdysone + 2 Oxidized-adrenal-ferredoxins (rxn43274)
Consumed in:
- NADH + H+ + 3-Dehydroecdysone <=> NAD + 3-Epiecdysone (rxn11526, EC 1.1.1.-)
- NADH + H+ + 3-Dehydroecdysone <=> NAD + Ecdysone (rxn11527, EC 1.1.1.-)
- NADPH + H+ + 3-Dehydroecdysone <=> NADP + 3-Epiecdysone (rxn44973)